Reaction: H+ + NADPH + alpha-Ketovaline <-> NADP+ + D-2-Hydroxyisovalerate (SABIO-RK)

Enterococcus faecium: With NAD(+) or NADP(+) as acceptor (EC 1.1.1), vanH (Q05709). Source: Molecular basis for vancomycin resistance in Enterococcus faecium BM4147: biosynthesis of a depsipeptide peptidoglycan precursor by vancomycin resistance proteins VanH and VanA (PMID 1931965).
  - alpha-Ketovaline + H+ + NADPH => D-2-Hydroxyisovalerate + NADP+; rate law Michaelis-Menten; recombinant; pH 5.6; kcat 5.2 s^-1, Km(alpha-Ketovaline) 0.15 M, kcat/Km(alpha-Ketovaline) 35 M^-1 s^-1, concentration(alpha-Ketovaline) 2e-06 to 0.08 M